Reaction: NADH (MNXM10) + 4,8-dimethylnonanoyl-CoA (MNXM1104447) + propanoyl-CoA (MNXM1364266) + H2O2 (MNXM732620) = C11 (trimethyl) fatty acyl-coa (MNXM164610) + CoA (MNXM727276) + O2 (MNXM735438) + NAD(+) (MNXM8) + H2O (WATER)
Not balanced or not checked.

The same reaction in each source database:
- BiGG: Hydrogen peroxide + H+ + Nicotinamide adenine dinucleotide - reduced + 4,8 dimethylnonanoyl-CoA + Propanoyl-CoA = Coenzyme A + H2O H2O + Nicotinamide adenine dinucleotide + O2 O2 + C11 (trimethyl) fatty acyl-coa

Names: Peroxisomal lumped long chain fatty acid oxidation

Source identifiers: BiGG FAOXCPRIST3x
MetaNetX MNXR99379
